Lysine degradation in Caenorhabditis elegans

Class: Amino-acid metabolism

Member: Probable glutaryl-CoA dehydrogenase, mitochondrial, gene F54D5.7, UniProt Q20772, EC 1.3.8.6
  glutaryl-CoA + oxidized [electron-transfer flavoprotein] + 2 H(+) = (2E)-butenoyl-CoA + reduced [electron-transfer flavoprotein] + CO2 [RHEA:13389]
  Cofactors: FAD
  Location: Mitochondrion matrix
